Organism: Mus musculus
Source: miRTarBase
Content: experimentally tested microRNA to target interactions; genes are those of the organism named

Weak evidence from HITS-CLIP聽, PMID 24038734 (2):
- Plcg2 (phospholipase C, gamma 2)
- Fam216a (family with sequence similarity 216, member A)

microRNA: hsa-miR-6732-3p
